Regulon: TEC1 regulon (part 3 of 3)
Species: Saccharomyces cerevisiae S288c
Database: YEASTRACT+
Systematic name: YBR083W
Product: Tec1p
Targets: 5570 genes: 524 with DNA binding evidence, 5505 with expression evidence, 460 with both
Sign: positive means that the factor raises the gene's expression

SUM1, SSF2, OMS1, DAD4, TIM11, SKP1, PEX3, UBX5, MRPS28, PAL1, SPC110, CNL1, GGA1, EAF1, SEM1, ESF1, MOR1, FRQ1, RGA2, YRA1, NKP1, SPT3, CAD1, DYN2, TIF35,
DOT1, YDR444W, YHP1, TFB3, SPP41, TLG1, SDC1, PRP3, CWC21, VPS72, IZH1, SEC20, LCD1, SMT3, YDR514C, SLF1, RBA50, QCR7, KRE28, IRC4, YRF1-1, SOM1, IES6, CYC7, RAD23,
TIM9, EAF5, UBC8, GIM4, NOP16, TMA20, SEC3, BIM1, GPA2, SMB1, CHZ1, YER034W, SAP1, CAJ1, RSM18, RPL34A, PET117, THO1, IES5, PUP3, MAM1, LSM4, YER121W, LCP5, VFA1,
YER137C, MAG1, LSM5, PEA2, UBP3, MYG1, BUR6, SPT2, RAD4, BMH1, ISC10, FMP10, SWP82, FMP32, YPT1, MIL1, AGX1, CAK1, BUD27, GNA1, IES1, SMC1, LOC1, YPI1, RPN11,
MIC19, AIP5, ECO1, CDC14, QCR6, PHO4, RSC8, ERJ5, BNA6, KGD4, RTF1, TAN1, EMC4, MTC3, EDC1, MDM34, VAM7, NCS6, YPT32, SIP2, KEX1, COX13, COX4, YGL185C, YRB30,
PEX14, GPG1, CDC20, CUE3, YGL108C, MLC1, ARC1, SRM1, LIF1, MMS2, MAD1, SGF73, PKP2, TIF4632, DST1, OCH1, PNC1, MIG1, CGR1, PIB2, JAC1, TFG2, ECT1, STF2, SEC9,
SNU71, MSB2, VMA7, DPC29, TIM21, KSS1, MTE1, SCM4, MCO32, UPF3, PAC10, GCD2, MRP13, PRP31, GTF1, DAM1, NUP57, SYF2, YGR130C, PRE9, BTN2, ENP2, RPL24B, RSR1, YGR153W,
CLC1, CBP4, OKP1, QCR9, TYS1, TFG1, HGH1, FYV8, CIR1, YGR210C, RSM27, AMA1, SMI1, BNS1, KEL2, LSC2, SDA1, BRF1, PUP2, YTA7, EFG1, TAF1, RTT102, CWC22, PXR1,
YRF1-3, SBP1, GUT1, WSC4, SNF6, RIM4, OTU2, ETP1, HSE1, SOD2, MYO1, PIH1, VMA10, BCD1, DOG1, INM1, CUP1-2, CPR2, VMA22, PTC7, NMD2, LAM4, LRP1, RPF1, YNG2,
PAL2, CDC12, ERP5, ORC6, LSM12, YHS7, WSS1, CRP1, SPO12, KEL1, GND1, EGD2, NVJ1, RPN10, BNR1, AIM20, MLP2, SLN1, TPM2, OM45, ASG1, RRT14, STH1, POG1, RPI1,
HOS4, MOB1, RSM25, AIR1, RCI37, FIS1, YRB2, ARC15, CKA1, RPB3, FAF1, SNL1, FAA3, URM1, AIM21, DJP1, MSL1, DSN1, RPR2, YIR016W, DAL81, INA22, DAL2, NRE1, IRC24,
YJL225C, PRP21, GON7, PFD1, SET2, HAL5, FMP33, ROQ1, RPB4, AIM23, MTC1, ASF1, MDV1, PAM16, MAD3, TMA22, ESS1, LSM8, BNA1, CPR7, RAD26, UTR1, ISY1, PTK2, CBF1,
YAE1, RFC2, NPA3, ACF4, BUD4, SFC1, NNF1, SGM1, MCM22, MGM101, URA1, MNN4, MIA40, CNB1, MTR2, COY1, EBP2, KKQ8, TPK3, SRP102, SDH1, RPT1, RPC25, LTV1, CTK1,
MRPL31, MYO3, SRP21, SBA1, RAD27, HAP4, SLD2, HSL1, UTP11, CWP1, YJU2, YJU3, YKL091C, CAB3, SRX1, MDH1, RRP14, AAN1, YNK1, YET1, YKL063C, BLI1, DEF1, ASK1, CSE4,
PHD1, VPS24, MAE1, TFA1, SKA1, MFI2, SFT1, DID4, MEH1, PRY2, MIC60, VPS51, NTR2, RQT4, RPC37, DID2, SPC34, NAP1, GLG1, TFA2, GPT2, YKR075C, MTD1, RPF2, DAD2,
SRL3, SRP40, MLP1, PCK1, SKG1, SPA2, DRS1, SNF7, COX12, NFG1, STU2, FCF2, IES3, SPT8, MNL2, FYV7, LAM6, BUD20, BOS1, SIC1, SRL2, SMC4, NYV1, IOC2, REA1,
AVL9, CLF1, SRN2, ACE2, SLX4, NHA1, RMP1, PCD1, RNH203, UPS2, APS1, CBF5, VTA1, YKE2, HMX1, ENT2, ATG38, RSA3, IFH1, FAR10, ERF2, SSP120, NDL1, VPS63, YPT6,
CMG1, RSO55, YHC1, CDA1, IMH1, CDC3, TAD3, BUD6, CWC24, PEX30, YLR326W, TMA10, CHS5, GAS2, BUD8, PSY3, COX8, BDF1, URA4, CRN1, SEN1, ATG23, TSR2, LSM3, FPR4,
COX14, NDI1, YML119W, TAF8, CAC2, CUE4, TAF13, UTP14, ATP18, FPR3, COG8, POB3, MFT1, PIF1, OGG1, YML053C, RCF1, PSP2, TAF11, TRM9, SPT5, MRPL39, TAF4, BUD22, FAR8,
RSF1, EIS1, HOF1, CCS1, SUB1, YET2, MCM1, IOC4, CSM3, FAR3, SAM37, UBX4, MOT3, ABF2, SDD2, RCO1, SEG1, YTA12, NPL6, EUC1, YMR114C, MGR3, NCW1, ECM16, GID8,
MRPS8, MSS11, HOT1, DDR48, PAI3, SPT21, ADD37, MRPS17, MRPL24, CLN1, RAD14, HFA1, CEF1, SCJ1, ESC1, MRPL44, TAF7, TRI1, TAF9, CUS1, COA6, HOR7, GFD1, COX7, TIF11,
SAP30, CUE1, TMA23, RRN9, ZDS1, YKU70, MRPL33, JNM1, GLC8, PRE5, DIA1, ZIM17, KRI1, MRPS18, PUS4, RFC3, PCL1, CUS2, POP3, SEC2, BNI1, SUI1, PDR16, URE2, JJJ1,
SQS1, IES2, VID27, YNL208W, NNR1, KAR1, RHO5, MDG1, BNI5, IGO1, NSG2, CUZ1, GIM3, RPC31, PGA2, ALF1, EAF7, FYV6, NRK1, YNL115C, RPC19, NOP15, YAF9, MET4, MIC27,
OCA1, RAS2, PHO23, NST1, RHO2, TOP2, TPM1, APJ1, ARP5, OCA2, SNI445, BDP1, HHT2, SIS1, DOM34, RCF2, ATP23, MPP6, BUD17, ARC35, BRE5, ESF2, AIF1, SPT20, PSF3,
CTR9, NOP8, RIB4, MED7, MDH2, RPS19A, PTH4, SKM1, MSB4, ZEO1, INO4, NDJ1, WRS1, COQ3, TRM10, MHF1, ATG19, REX4, ATP19, SDH5, NBA1, PSH1, AIM39, PRE6, OPI10,
YOL029C, YAP7, MDM38, MIM1, TOP1, TSR3, CIN5, PEP12, GLO4, CUE5, ETT1, TMC1, VHS3, YNG1, CDC21, UFE1, RTS2, BUD21, WHI5, LPX1, VPS21, TMA46, YOR097C, TFC7, RIO1,
LEO1, UBP2, SPP2, ISN1, PUP1, PET123, DDP1, SYC1, IES4, TOA1, SLK19, LIP5, AIM41, RUD3, ABP140, SRL1, TMA16, CDC31, RPT4, RPN8, DSE3, RBL2, TPO4, MOD5, RFM1,
PLP2, RRP36, SNF2, RRS1, ISW2, SNU66, SFG1, SNC2, VMA4, RPA43, TYE7, PUT4, CIR2, SNX3, PRE10, SCP1, GDH1, ACM1, BBP1, RPL36B, GYP5, YPL247C, YAR1, SUI3, BMS1,
SRP72, IPL1, DDC1, NAB3, CTI6, MRPL40, DAP1, SVS1, AIM44, KIP2, NOP53, FRK1, ODC1, TAF14, HHO1, SPC29, RNY1, CAR1, YPL108W, DPC25, SYH1, PNG1, RLM1, YPL077C, GCR1,
CWC27, LCL1, LGE1, ARL3, DIG1, NOP4, ULP1, MRPS16, RQC2, ICL2, RLF2, CCL1, YOP1, GLN1, ERV2, IRC16, MAK3, NHP6A, ARO7, FCY1, OPY2, GRS2, SUA7, RDS3, YPR099C,
MRPL51, SNT309, FHL1, SPN1, MEP3, LOA1, RRP15, YPR148C, SUE1, TDA6, MET16, VPS4, CSA1, HDA3, AOS1, ATG13, MLC2, QCR2, AQY1, PEX22, CYC3, RBG1, FUN12, MTW1, FUN19,
PRP45, MAK16, FUN30, NTG1, DEP1, SWC3, SPO7, KIN3, MIX23, ROX3, SCS22, MAP2, HOI1, BOI1, ATG8, PRX1, IAI11, SHP1, SAS3, PSY4, FUI1, PRE7, MRPL16, YBL029C-A, YBL029W,
LAA2, LDB7, HTA2, ECM15, RER2, HHF1, GRX7, ATP3, PRP6, MUM2, TIP1, TEC1, MRPL8, LOG1, CHM7, BET4, YAR009C, COQ21, YCL012C, EGO2, YDR034C-D, PCC1, YDR098C-B, YDR210C-C, YDR261C-C,
YDR316W-B, YDR316W-A, YDR365W-B, YDR365W-A, YER160C, YER138C, YGR027W-B, LSO2, YHL009W-B, YHR007C-A, YJR027W, YJL113W, YLR157C-B, YLR157C-C, YLR035C-A, YLR157C-A, YLR227W-B, YLR227W-A, YLR256W-A, YML039W, YMR045C, GIP2, VMA9, YNL284C-B, YOL103W-B,
YPL257W-B, YPR158C-D, YPR137C-B, YPR137C-A, YPR158W-A, SUS1, YDR210C-D, YDR210W-B, YDR261C-D, YDR261W-B, YGR161W-B, YJR029W, YLR159C-A, YNL054W-B, YOR192C-B, YPR158W-B, ADF1, WIP1, RDN5-1, CMI8, YER145C-A, DPC13, RUF5-1, RDN5-2, YHR054C-B,
YJR107C-A

RNA-seq analysis - WT vs TF Deletion (indirect evidence; PMID 37643155). Strain MEP. Condition: YPD,log: Cells were grown in YP + 2% glucose (YPD) at 30°C, 200 rpm and harvested at log phase as a young control. Genes negatively regulated (132):
VID24, RPL21A, MSI1, GPX2, FYV5, OST4, RPL41A, RPL41B, STF1, YDL085C-A, COX9, RPS29B, MCD1, ATG31, PHM6, GPI11, FCF1, SEM1, BCS1, ARO10, DSF1, URA3, TIM9, FCY2, GPP2,
LCP5, HSP12, RPL29, QCR6, FZF1, MIG2, MNP1, MIG1, RPS25A, YGR035C, MRPL25, TRX2, RSM27, ERV29, RPS27B, SPL2, ARO9, IMP3, SKG6, CSS1, RPL40A, COX5B, MAM33, RPL39, ATP12,
RPE1, ASF1, RRN7, RPC17, CYC1, SOD1, PXP2, PIR1, CWP2, MSN4, MDM35, PRY2, PAM17, YKR075C, MTD1, DAD2, SOF1, COX17, BMT6, SIC1, TFS1, RPL37A, CRR1, UCC1, RPS30A,
EST2, RPL38, COX14, DAT1, CTK3, UPA2, TOS6, WSC2, MRPL19, YNL162W-A, YNL134C, ESBP6, NAF1, CYB5, SWS2, LAT1, MRPS12, RSM19, FRE7, GRE2, PFK27, RCL1, CSI2, HSP10, ATG40,
PDR5, PUP1, RPS30B, GSP2, MCH5, SFG1, PET20, HHO1, EEB1, YPL068C, ALD6, MRX11, SKS1, CTF19, MRPS16, YOP1, CTR1, YLH47, TOM5, SMX3, GCV3, SNC1, HAP3, HTB2, HSP26,
POL30, YJL068C, YDR524C-B, YKL068W-A, COA2, ADF1, CMI8

RNA-seq analysis - WT vs TF Deletion (indirect evidence; PMID 39637084). Strain F13. Condition: Grown on YPD (2% glucose) agar plates at 30° C for 5 days, 3–5 colonies were pooled per sample. The smooth interior region of the colonies was used for the wild-type. Transcription factor gene deletion. Genes positively regulated (526):
NHP6B, PHO5, TKL2, TPS1, YPC1, MSI1, PGI1, YBR197C, NGR1, SDS24, OM14, ARC40, VVS1, YBR242W, ALG7, SHM1, TSC10, SDH8, SAF1, GLK1, GFD2, NFS1, ADY2, PGK1, HSP30,
RPS14A, ACL1, YIH1, PTC6, GIT1, THI13, SSB1, FMP45, YDL218W, RTN2, ACK1, YDL199C, INH1, DLD1, SFA1, YDL144C, RPP1B, VCX1, HNT1, SNA4, YDL086W, NDE2, MDH3, KNH1, NPC2,
SIR2, GPD1, RPL4B, UBC5, SED1, SHU2, RLI1, ALT2, CPR1, RPA14, ADR1, HEM1, CTA1, YDR262W, DIN7, PMP3, ATO3, EFT2, RVS167, APT2, PFA5, YDR476C, PHO8, IZH1, SAM2,
LPP1, GRX2, HSP31, STL1, FDC1, YRF1-1, PCM1, RAD23, HYP2, MTC7, FMP52, YER010C, SPC25, PRO3, CHO1, EDC2, ARB1, HVG1, YER039C-A, SAH1, PTP3, GET2, YER084W, LDM1, MET6,
RAD51, SHC1, AST2, KAP123, SHO1, AVT6, SCS2, RSP5, COX15, SPI1, YER152C, MYG1, YER158C, PDA1, SNZ3, SEC53, HAC1, AGX1, FRS2, GAT1, AUA1, WWM1, BLM10, IGD1, YFR018C,
DUG1, VEL1, ADH4, ZIP2, EDC1, SIP2, YIP4, SUA5, RCK1, ARI1, AMS1, SOH1, MET13, YGL118C, RIM8, RNA15, OCH1, MPO1, ERG26, MSB2, UGA1, KSS1, SCM4, MUP1, ERG25,
TWF1, PIL1, PDC6, CTT1, CLD1, PPT1, SKN1, THI4, GPC1, CYS4, NSR1, ERG1, TDH3, YGR201C, YCH1, SPG1, SOL4, ENO1, GND2, HUA1, SCW4, BGL2, MUP3, PRS3, SHU1,
ERG11, SOD2, DED81, THR1, YHR033W, MSC7, SRB2, SSZ1, TRM5, QNS1, HXT5, APE4, ANS1, YHR138C, SPS100, ENO2, ERG9, SCH9, IMD2, SUC2, RRD1, ATG32, RPI1, PRM5, SDP1,
XBP1, AIM19, NEO1, SYG1, MET30, PKP1, BCY1, YKE4, RPL2B, YIR016W, FLO11, IRC24, HYR1, GTT1, PEX2, ATG36, CPS1, YJL163C, CIS3, SNA3, TIM17, TIF2, URA2, RPE1, NCA3,
LSB6, RNR2, TDH2, MET3, TES1, MDE1, LIA1, OPI3, MIR1, TMH11, YJR096W, URA8, SOD1, ADO1, YJR115W, TDA4, IBA57, YJR146W, HMS2, DAN4, MCH2, JEN1, ACP1, PRS1, ZRT3,
PIR1, PIR3, SDH1, AVT3, SDH3, CWP2, CWP1, MBR1, SRX1, FBA1, RGT1, RAM2, MET14, PRY2, PLN1, FMP46, KTR2, CCP1, OMA1, SRL3, FLO10, YLL066C, MMP1, JLP1, SDH2,
POM33, YEH1, MEU1, AAT2, NFG1, EMA19, ERG3, ALT1, SUL2, ICT1, YPS1, SPE4, ACS2, YLR162W, SHH4, YLR177W, SAM1, BNA5, YEF3, SYM1, BOP2, RSO55, ACO1, FKS1, KAP95,
ILV5, ATG33, STP3, FBP1, CSR1, CCW14, IMD3, CAR2, YRF1-5, ERG13, DAT1, URA5, HMG1, CYB2, GAL80, TSA1, APT1, ERG6, GLO1, ERG5, ARG80, AAC1, HFD1, SHH3, NCW1,
RIM11, NDE1, LDO45, LDO16, YIM1, ALD3, ALD2, DDR48, SIP18, SPG5, ERG2, TOM40, ERG12, GUA1, ERG8, FSH2, ADG3, GAD1, RSN1, SCS7, DSK2, PRC1, ADH2, SCW10, GAS1,
PSE1, UPA2, YMR315W, ADH6, SNO4, ERR3, THI12, KRE1, BXI1, ERG24, MET2, ORC5, NRD1, ZWF1, NAR1, SSB2, YNL208W, SPS19, YNL195C, YNL194C, YGP1, ALF1, MEP2, YNL134C, DBP2,
CYB5, LEU4, POR1, YIP3, HHT2, ATO2, RCF2, COQ2, MVD1, TRM112, LYS9, BIO4, YNR061C, YNR064C, ZPS1, GRE2, PEX11, SHR5, IRA2, PRS5, DDR2, SPE2, RRT8, RPP2A, RPB11,
YOR015W, TGL5, RKI1, KTR1, CRC1, RPO31, EFT1, LSC1, PNS1, YOR186W, MCP1, SRL1, RDL1, SFG1, PDR10, YOR338W, PYK2, CIN1, ALD4, YOR376W, HSP33, ERR1, HSP32, FUM1, YAH1,
YPL247C, USV1, YPL229W, NEW1, MMT2, GRE1, FMP40, SAR1, TPK2, PPQ1, OYE3, ISU1, ODC1, DBP1, LEE1, LSP1, CIT3, ICL2, RPA135, TIF6, YOP1, CSR2, NHP6A, YPR063C, OPY2,
TMH18, YPR127W, NCE102, SUE1, PIN3, SMX3, DPM1, AQY1, SNR82, SNR84, SNR86, GDH3, BDH2, BDH1, ACS1, AIM2, CYC3, CDC19, FUN19, GIP4, ATS1, CYS3, YAT1, MRX3, YBL081W,
MOH1, RRT1, PEP1, FUS3, IPP1, RPL4A, YRO2, TIP1, HSP26, TEC1, MIS1, SCP160, PRY1, YJL068C, MPM1, UBX6, SDH9, YPR204W, YBR219C, YBR221W-A, SNR19, RDN18-2, RDN25-2, YDR524C-B, IMP21,
YER053C-A, TLC1, YGR035W-A, YHR007C-A, RDN5-6, RDN58-2, YLR156C-A, RDN37-2, YLR154C-H, YLR154C-G, RRT15, KSH1, YPL119C-A, LSR1, MNC1, SNR30, YLR159C-A, YNCN0007W, RPR1, SCR1, FMP49, RDN5-1, YCL048W-A, DPC7, RDN5-2,
RDN5-3

RNA-seq analysis - WT vs TF Deletion (indirect evidence; PMID 39637084). Strain F13. Condition: Grown on YPD (2% glucose) agar plates at 30° C for 2 days, 3–5 colonies were pooled per sample. Transcription factor gene deletion. Genes negatively regulated (947):
YBR090C, MMS4, FES1, AIM3, YSA1, TKL2, CBP6, MRPL36, TPS1, ATG14, AGP2, YBR137W, YBR138C, ATG42, IRA1, ADH5, YSW1, ARA1, TBS1, SSE2, NPL4, FZO1, AIM4, NGR1, SDS24,
PRP5, RCF3, UBX7, SAF1, YBR284W, YBR287W, PHO89, MAL33, MAL31, COS2, PRD1, YCL042W, GLK1, ATG22, GRX1, HIS4, CIT2, SAT4, ADY2, ADP1, HSP30, YCR023C, SYP1, BPH1, MATALPHA2,
AHC2, KIN82, EMA35, ADY3, GYP7, GDH2, PRR2, RTN2, YDL199C, ASF2, SNF3, NUS1, VMA1, RPL41A, MRX19, AIR2, GLT1, UGX2, SFA1, ATG9, RPN5, LDB17, CRD1, RDI1, RPL41B,
CDC53, STF1, CDC48, YDL124W, IWR1, ATG20, TMA17, DUN1, UBX3, RAM1, NUR1, MRK1, MDH3, VAM6, YET3, BDF2, ARP2, MRX9, GPD1, GPM2, OSH2, GRX6, YDL009C, RPT2, NTH1,
MAF1, SNQ2, VPS54, REG1, YDR029W, MIX14, MRH1, ENA5, ENA2, ENA1, AIM7, DOA4, FMP16, PAA1, TPS2, RAD55, SHU2, PET100, VPS41, TVP23, AFR1, GIS1, BMH2, TVP15, TMS1,
KIN1, YDR124W, ECM18, SAC6, SWI5, KGD2, NUM1, CDC37, HSP42, ARG82, CAB5, VPS64, RAV2, AHA1, ADR1, PEX5, VHS1, PAM1, CHL4, RMD5, HSP78, DIN7, CCC2, GLO2, DON1,
GCN2, ZIP1, RTT103, SSD1, HNT2, PFU1, PMT7, RAD34, OMS1, MCM21, UBX5, MSN5, HXT7, HXT6, HXT3, CNL1, GGA1, CTS2, COI1, MUS81, CIN10, PDR15, ARO80, RPN9, PPN1,
TSA2, HEH2, UGO1, JIP4, SNF1, PEX29, PKH1, RSM28, SPG3, PSP1, EMI1, EMI2, SPS2, KRE28, HSP31, YEL073C, DSF1, SIT1, PRB1, YEF1, CYC7, PMP2, VAC8, UBC8, GLC3,
PRE1, HEM14, FAA2, RPN3, YAT2, CHO1, ZRG8, PHM8, SPO73, CAJ1, PCL6, ICL1, RGI1, YER079W, AIM9, AIM10, UBP9, AST2, SLX8, YER121W, DSE1, GLC7, YER134C, MAG1, RAD4,
DMC1, FMP10, COS4, AQY3, DAK2, ZNF1, LAM5, CAK1, YFL019C, LPD1, MDJ1, HSP12, YPI1, UBP6, MIC19, CMK1, GSY1, AIP5, SAP155, ERJ5, RPN12, HXK1, YPS5, ZRT1, RTG2,
HFM1, RMR1, SAP4, VID30, CHC1, POX1, MDS3, ATG1, XRN1, YRB30, AIM14, AMS1, LYS5, HUL5, SEC27, SNT2, MON1, SNF4, VPS73, SPC105, YGL081W, PYC1, PKP2, RPT6, PNC1,
SCW11, PMC1, COG7, STF2, YGR025W, GSC2, BUD9, NQM1, YGR045C, YGR050C, MCO32, ROM1, PIL1, DBF2, MDR1, YGR111W, SHY1, YGR122W, YGR127W, YGR130C, PHB1, PRE9, BTN2, SKN1, GPC1,
CHO2, CLC1, OKP1, QCR9, TFG1, PDX1, XKS1, TDA10, CRM1, HSV2, AMA1, PHB2, YGR237C, KEL2, LSC2, CPD1, SOL4, PUP2, YTA7, YOR1, ERV29, IMA1, MAL13, MAL11, COS6,
COS8, ARN2, VMR1, SBP1, ECM29, RIM4, AIM17, ETP1, YSC84, YSC83, ECM12, MYO1, RPN1, DAP2, PUT2, RRF1, DOG2, DOG1, CUP1-2, QNS1, PPE1, LAM4, KSP1, RTC3, HXT4,
PAL2, BIG1, GRE3, IGO2, YHR139C-A, YHR140W, DSE2, CRP1, LAM1, TDA11, YAP1801, ATG7, PTH1, MDM31, NVJ1, SMN1, CRG1, IMA3, CSS1, POT1, UBP7, GUT2, NDC80, KGD1, AYR1,
SDP1, HOS4, COX5B, PFK26, SLM1, SGA1, FYV10, RCI37, RPN2, HOP1, FIS1, YRB2, RGI2, YIL055C, PIG2, CST6, EMA17, VID28, PDR11, EPS1, AIM21, EGH1, VLD1, MET28, YPS6,
RFA3, TOH1, QCR8, HAL5, TPK1, FMP33, FBP26, INO1, ROQ1, IRC9, YAK1, YJL132W, AIM23, MTC1, MDV1, IME2, GSM1, MEF2, GSH1, MRPL49, BBC1, TPH3, CYR1, COX16, MHO1,
CAL4, RAD26, HUL4, MLO127, PTK2, MNN14, YJR079W, BUD4, SFC1, YJR096W, ECM27, LIH1, ENT3, VPS70, SGM1, TIM8, HOM6, YJR149W, COS5, OXP1, DOA1, UBA1, MNN4, PEX1, MIA40,
SDS22, HYM1, PXA2, STE3, NNK1, KKQ8, APE2, NNR2, MCR1, MRP8, TGL1, MYO3, SSH4, DGR2, VPH2, SBA1, SEG2, APE1, YPF1, YKL091C, MDH1, YNK1, YET1, MNR2, BLI1,
UGP1, GPX1, HCS1, UFD4, BYE1, DID4, VPS1, PAP1, OSH6, FOX2, YPT52, YKR015C, MIC60, YKR018C, VPS51, SPO14, DID2, TRK2, HFL1, MRS4, GLG1, CCP1, GPT2, AIM29, ECM4,
TGL4, ESL2, UBP11, SKG1, SIR1, LDB18, VPS13, UBI4, FRA1, HSP104, SSA2, BPT1, COX17, MMM1, SPO75, DNM1, YLR001C, SSK1, SNF7, ADE16, SMF3, STU2, YLR046C, XYL2, FMP25,
SIC1, EMP46, SRL2, SUL2, NYV1, HRT3, PEP3, GID11, PCD1, PUS5, SEC10, IDP2, RFX1, YLR177W, TFS1, ATG26, ENT2, PNP1, CPR6, COA4, MSC3, YLR225C, ECM22, VPS34, CSC1,
IRC20, RCK2, SSP120, SYM1, YLR257W, GSY2, HSP60, PDR8, BOP2, DCS1, CMG1, CTS1, GUF1, ACO1, UBC12, IMH1, ATG39, CDC3, PEX30, TMA10, CHS5, YLR345W, LUG1, SSQ1, NAM2,
REH1, ART10, BDF1, RPN13, DCK1, ATG17, ECM30, HMG2, FMP27, COS3, YML131W, COX14, MSC1, NDI1, NAB6, COQ5, TSL1, RPM2, CFF1, DAK1, CYB2, CAT2, AMD1, SRC1, RCF1,
CVM2, YAP1, GLO1, YMR027W, FAR8, EIS1, YET2, STB2, TVP18, ABF2, ISF1, YMR084W, YMR085W, PDL32, YTA12, YMR090W, AIP1, CTF13, MTG1, YMR103C, YPK2, PGM2, YKU80, SPG4, MYO5,
HFD1, YMR114C, MGR3, ASI1, EPO1, REC114, GID8, PSO2, RIM11, SIP5, YMR141C, YMR155W, YMR158C-A, ATG16, CVM1, INP2, PAI3, ECM5, FPY1, HSC82, YMR196W, RAD14, YMR206W, MGL2, ESC1,
BCH1, GAD1, HOR7, GFD1, PET111, ROY1, TPS3, YMR262W, URA10, PRM15, ATR2, CAT8, YKU70, HER2, PRC1, YME2, UBP15, GLC8, PRE5, YMR315W, YMR320W, COS1, ATP11, MSB3, GOR1,
SEC2, IST1, SIP3, ATG2, PEX17, VID27, YNL195C, MDG1, PSD1, YGP1, CUZ1, MPF1, SRV2, MLS1, YNL115C, RAS2, YNL092W, END3, APJ1, LAP2, PBI2, HEF3, SPO1, YNL011C, ASI3,
SIS1, MRP7, CIT1, ATG3, SSK2, ABZ1, SOL1, EGO4, ARC35, PET494, YNR061C, DSE4, BSC5, YOL159C-A, HPF1, FRE7, HRP1, RRI2, PTH4, SKM1, ZEO1, PKH2, COQ3, DUF1, PHM7,
ATG19, MAM3, DDR2, GSH2, OPI10, CMK2, IRC10, MDM12, DNL4, SGT2, YOR015W, ROD1, HSP10, DDL1, STI1, DFG16, SHE4, PEP12, CYC2, GLO4, LPL1, VPS5, UFE1, TCB1, YVC1,
PTC5, ECM3, GCY1, UBP2, VPS17, SIA1, ATG40, ISN1, PET123, YRR1, DCS2, GSP2, PEX27, AIM41, STE13, RCN2, HER1, MCP1, WTM1, DGA1, RPN8, RIM20, MPD1, YOR289W, SNF2,
YPK9, YOR292C, MBF1, PDR10, SNX3, YOR365C, FIT2, FRE5, PHR1, MDL2, YPL264C, CUB1, YPL247C, HSP82, USV1, CET1, PCL8, TPK2, YIG1, OXR1, UIP4, MRX4, REV3, ATG29, SET6,
MLH3, PEP4, RRD2, YPL150W, PXA1, MKK2, RNY1, DBP1, MRP51, HOS3, CQD1, MSD1, ATG21, INA17, GLR1, YDC1, BRO1, ATP4, YTA6, CTF19, IRC15, SWI1, HST2, NCR1, LSP1,
ULA1, YPR003C, ICL2, YPR015C, ATP20, ATH1, YOP1, APL4, CSR2, YPR064W, NVJ2, RGC1, CTR1, YPR148C, NCE102, SUE1, NCA2, TDA6, CUR1, GPH1, MRP2, YPR172W, HDA3, GDB1, ATG13,
HPA2, OPT2, SNR86, GPB2, ACS1, OAF1, FUN19, GIP4, FRT2, PSK1, TPD3, FUN14, SSA1, VPS8, TFC3, ECM21, HOI1, SSA3, PRX1, CMC2, SHP1, PTC3, SEC17, RRT1, EDE1,
PIM1, ACH1, ECM15, NTH2, COQ1, SCO2, ETR1, PDX3, ATP3, GIP1, FMP23, RFS1, YBR053C, YRO2, MRX18, AKL1, YBR062C, HSP26, ECM8, YBR085C-A, IST2, SRS2, SIP4, IML2, ICS3,
YJL070C, IKS1, LOG1, PEP8, CHM7, SNX4, KAR2, BET4, VPS53, NFT1, YKR104W, YDR182W-A, YFL041W-A, YGR038C-A, RUF5-2, YIL134C-A, DPI8, LSO1, YLR285C-A, DPA10, GIP2, MCO10, YPL119C-A, SNR34, SNR35,
SNR72, SNR9, SUP19, SUS1, YGR161W-C, YGR174W-A, YJR029W, YOR034C-A, YNCO0029C, YNCG0003C, YNCG0007C, YNCJ0029W, YNCH0015W, YNCE0026W, COX26, WIP1, MEO1, DPC13, YIL105W-A, DPC7, YPR145C-A, YHR054C-B

RNA-seq analysis - WT vs TF Deletion (indirect evidence; PMID 39637084). Strain F13. Condition: Grown on YPD (2% glucose) agar plates at 30° C for 2 days, 3–5 colonies were pooled per sample. Transcription factor gene deletion. Genes positively regulated (1169):
PHO3, PHO5, SND3, CKS1, BMT2, MAK5, SUP45, RIB7, RPB5, CNS1, YSY6, TYR1, SMY2, RPS6B, GDT1, RPS9B, RPL21A, MSI1, YBR197C, YBR220C, AAG1, YBR242W, RRT2, ENP1, ARO4,
DUT1, TRS20, POP4, TAE1, SHM1, TSC10, REI1, SLM6, EFM2, CTP1, VBA3, VAC17, KRR1, SPB1, MGR1, SRO9, GFD2, RRP7, FRM2, ILV6, STP22, LDB16, RER1, RHB1, FEN2,
RPS14A, ELO2, RRP43, MATALPHA1, YCR041W, BUD23, ARE1, ACL1, CTR86, PWP2, YIH1, HCM1, RSA4, SSK22, TUP1, YCR087C-A, FIG2, YPD1, OST4, SSB1, NOP6, CWC2, NHP2, TRM8, GGC1,
NRP1, SAS10, RPC53, NOP14, CCT4, RPP1B, UBP1, TRM3, RRP42, RPS16B, RPL13A, RPP1A, SYO1, TSR1, LHP1, KNH1, STP4, PRP11, SIR2, PRM7, BSC1, PUS9, DBP10, PRP9, NOP1,
YDL012C, SOK1, RPL4B, DAS2, FAL1, RPS11A, KRS1, MAK21, RPS13, RRG1, PPH3, RRP8, RRP1, RLI1, ARX1, STE5, FOB1, VBA4, TRM1, INO2, SAN1, GIR2, RPA14, YDR157W, ACL4,
TRM82, SCC2, ATC1, UPS3, RVB1, GCD6, TCP1, HEM1, LYS4, YDR249C, SWM1, HEL2, RRP45, PHM6, SUR2, BFR2, PRO1, GIC2, SSF2, ASP1, UTP4, FCF1, TRP4, BCP1, CDC40,
ESF1, RPP2B, ATO3, EFT2, SXM1, UTP5, HPT1, URH1, RRP17, RPL12B, HKR1, TIF35, NPL3, APT2, RPS17B, UTP6, RMT2, RPL27B, TRS31, SNM1, CWC21, RIB3, SLD5, IZH1, PUF6,
RPL37B, SAM2, YDR514C, AGE1, RBA50, FDC1, YRF1-1, YEL077C, POL5, RPL12A, GLY1, GDA1, UTR2, RAD23, ANP1, HYP2, MTC7, MCM3, BUD16, SNU13, URA3, MNN1, NOP16, YND1, NUG1,
SBH2, GCD11, ARB1, SAH1, ACA1, TPA1, HIS1, FCY2, RPL34A, GPP2, VHR2, ARG56, VTC1, RPS24A, PTP3, UTP7, ILV1, SBH1, MET6, RPS8B, KAP123, RPL23B, SHO1, SCS2, NSA2,
LCP5, VFA1, RPS26B, YER137C, EMP65, UBP5, PEA2, MYG1, YER158C, PAB1, RPH1, YFL067W, RGD2, MOB2, RPL22B, HAC1, BUD27, FRS2, WWM1, SPB4, DEG1, LOC1, YFR018C, RPL2A, RPL29,
PHO4, CDC26, RMD8, IRC7, RAI1, DOC1, MTO1, YGL235W, ADE57, VRG4, CLG1, NCS6, YPT32, YGL204C, RPS26A, TPN1, ROK1, SUA5, SUT1, RCK1, ARI1, ARO2, RPL9A, ROG1, RPL1B,
SOH1, RPS2, PRP43, NSA1, ARC1, RPL28, LSG1, SRM1, DBP3, RPL7A, NPY1, PUS2, SDS23, RIM8, RPL24A, RPL30, CGR1, TRP5, PGD1, PUF4, ECT1, MSB2, RPS25A, POP6, RPL26B,
CAX4, YGR039W, KSS1, SCM4, YGR054W, RSC1, LST7, PEF1, ERG25, SPT4, VHT1, ART5, SMD1, PAC10, YGR079W, SLX9, TOM20, GCD2, RPL11B, PDC6, UTP22, RRP46, TPC1, NOP7, PPT1,
ASN2, UTP8, CBF2, ENP2, RPL24B, CYS4, MTR3, NSR1, TIF4631, RBG2, ERG1, ATF2, HGH1, CRH1, HIP1, SKI6, ELP2, ADE3, SER2, YGR210C, ZPR1, RPS0A, SMI1, PEX21, SDA1,
NOP19, BUD32, MES1, EFG1, SCW4, PXR1, UPA1, ZUO1, YHL050C, EFM1, RPL8A, OCA5, YHL026C, DUR3, RPS20, OTU2, YHL012W, PRS3, STE20, SHU1, RPL14B, TCD1, ERG11, RPL27A, ARD1,
DED81, YHR020W, RPS27B, THR1, RRM3, ERC1, BRL1, BCD1, SRB2, FSH1, CIC1, MED6, RPP1, SSZ1, RRP3, SSF1, DYS1, RRP4, TRM5, ERG7, NOP10, LRP1, STE12, IPI1, RPF1,
GAR1, MSR1, AHT1, ORC6, FUR1, NSG1, RPC10, DCD1, IMP3, SKG6, DBP8, NMD3, OYE2, IKI1, UTP9, RIX1, RPS4B, SCH9, SKN7, BAT1, IMD2, YHR219W, RPL40A, CCT2, AXL2,
FLX1, RPL16A, ASG1, RRT14, SIM1, RPI1, RHO3, PRM5, HPM1, SHQ1, DPH1, BMT5, LYS12, YIL092W, UTP25, ICE2, AIR1, RPS24B, YIL067C, GPP1, APQ12, NOT3, FAF1, RPL2B, EST3,
FAA3, URM1, CFD1, SQT1, FLO11, YVH1, LYS1, NRE1, NUC1, ACO2, PHO90, CDC6, YJL193W, RPS14B, RPS22A, MNN5, MNN11, RPL17B, KRE9, SET2, PIR5, HSP150, CIS3, FAR1, RPA34,
SFH5, TIF2, RPS21B, MRS3, GCD14, ALB1, RPE1, YJL118W, PHO86, NCA3, ASF1, UTP10, SAP185, RRN7, CCT3, VTC4, RPC17, NOP9, MPP10, MRX12, SAG1, SUI2, TDH2, MET3, YJR015W,
ILV3, URB2, POL32, HIT1, YJR056C, RPA12, LIA1, NPA3, HOC1, RPL43B, JJJ3, ADO1, PXP2, NNF1, TDA4, RPS5, YJR124C, EFM3, NMD5, RPS4A, URA1, LOS1, DPH2, LOT5, PRS1,
RPL17A, EBP2, TPK3, PIR1, RPS27A, RPC25, LTV1, PMU1, PGM1, SRP21, OAC1, KTI12, AAT1, UTP11, CWP2, CWP1, HOT13, RRP14, TEF4, DHR2, NUP100, FBA1, TMA19, OAR1, ASK1,
MMO1, PHD1, MAE1, TCD2, URA6, MAK11, SWD2, URB1, MRT4, RPL14A, AUR1, MET14, PRY2, DBP7, RPC37, GCN3, CAF4, UTH1, SHB17, UIP5, YKR045C, TRM2, RPS21A, TIF1, UTP30,
KTR2, LAS1, DRE2, RPF2, PRP16, SRP40, RPL40B, BAS1, RPL8B, ENT4, PRP19, GRC3, RIX7, TPO1, COX19, DPS1, YEH1, SOF1, DRS1, ORC3, NOC3, CMS1, NSE1, RLP24, MEU1,
POM34, PSR2, SDO1, IZH3, SED5, RPL15A, AFB1, NFG1, TRX1, PDC1, RPS0B, FCF2, IES3, SPT8, ERG3, MNL2, SHM2, REX2, FRS1, RPL22A, BMT6, FYV7, RFU1, BUD20, RPL10,
EMP70, ICT1, MIM2, ERG27, REA1, REX3, CCW12, DIP2, ZRT2, SLS1, SPE4, STM1, RPS31, DPH5, CBF5, SAM1, RPL37A, EMG1, NCW2, PWP1, NOP56, TUB4, FRE1, CDC123, RSA3,
UTP13, IFH1, UCC1, CDC42, THI7, GPN3, MAP1, YEF3, RPS28B, DBP9, YLR287C, RPS30A, GCD7, GSP1, EST2, CWC24, RPS25B, SGD1, RPP0, FKS1, RPL26A, KAP95, BUD8, ILV5, YLR363W-A,
RPS22B, ELO3, STP3, CSR1, IKI3, RPS29A, CCW14, AFG2, DUS3, SFP1, DUS4, RPL31B, UTP21, INA1, YLR419W, IMD3, TSR2, RPS1A, RPL6B, FPR4, YRF1-5, YML133C, ERO1, ERG13, PGA3,
PHO84, YML122C, GTR1, ATR1, TAF8, DAT1, CTK3, YML108W, URA5, CAC2, YML096W, GIM5, UTP14, UFO1, YML082W, TDA9, DUS1, RPL6A, RPS1B, OGG1, IMD4, RRN11, NDC1, RPS18B, RPS17A,
NSE5, APT1, YML018C, TRM9, ERG6, GIS4, TAF4, PLB2, BUD22, ERG5, CCS1, ARG80, MCM1, ERB1, BUB2, SEN15, RIM9, NAT4, MOT3, SEC14, UTP15, ILV2, MED11, ASC1, RPL15B,
NCW1, ECM16, RRB1, GAT2, RPL13B, TIF34, RTP1, RPL36A, ERG2, SKY1, GUA1, ERG8, RRP5, RPS10B, TAF9, RNT1, RPL20A, TRM732, TIF11, RSN1, SCS7, HAS1, LCB1, ATM1, ADH2,
SCW10, GAS1, PSE1, NIP1, UPA2, ELP6, ADH6, ERR3, KRE1, PHA2, EMW1, SKP2, KRI1, RPS19B, TOS6, TRF5, CLA4, PUS4, CAF40, WSC2, POP3, ORC5, FOL1, GIS2, RPA49,
CRS1, YNL234W, CSL4, JJJ1, POP1, MER1, SSB2, RIO2, PSY2, WHI3, DUG3, YNL190W, UBP10, IPI3, RPS3, TDA7, NOP13, YNL165W, IBD2, RIA1, YNL162W-A, RPC31, AAH1, KRE33, NAF1,
NMA111, NCS2, RPC19, DBP2, CYB5, NOP15, RPS7B, YNL095C, SNN1, NIS1, IMP4, RPL16B, FKH2, RPL9B, AQR1, YDJ1, GCD10, NOP2, MSG5, SNI445, SLM2, NCE103, BCL1, EFM6, FAP1,
RCM1, RLP7, RPC34, URK1, PHO91, SMM1, TIM23, RCF2, ARE2, SEC12, BUD17, CPR8, DBP6, MVD1, AGA1, TRM112, YNR048W, LYS9, POP2, NOG2, ESF2, BIO5, NOP8, RRP40, PPM2,
ARG8, CDC33, PFK27, RPL25, TRM13, TRM11, RPS19A, RPL18A, NDJ1, WRS1, TRM10, YPQ1, REX4, BRX1, THP1, RIB2, PRS5, GPD2, ARG1, SPE2, NOP12, RPS15, RPP2A, TSR4, DIS3,
TOS7, RCL1, CSI2, RPB11, RRP6, UTP23, TSR3, TIR2, SFM1, RAT1, ETT1, NOB1, RPL3, NRT1, BUD21, TGL5, TMA46, RKI1, NUP1, RAS1, RGS2, LEU9, RPO31, AFI1, EFT1,
SFL1, THI80, PNO1, SLP1, SWT1, RPS28A, MSB1, THI72, MRM1, HIS3, DED1, NOC2, RET1, RPB10, SAS5, RPB8, WTM2, KIN4, RPL33B, PUS7, ENV9, SRL1, TMA16, GCD1, GPN2,
PAC1, FSF1, YTM1, CAF20, PLP2, YOR283W, RPS10A, RRS1, UAF30, YOR296W, TIM18, RAX1, YOR302W, CPA1, RRG7, MCH5, NOP58, RPL20B, SFG1, LDB19, MRS2, TEA1, YOR338W, RPA43, RPA190,
YOR342C, TYE7, GDS1, VTS1, PDE2, PRT1, RPS12, MRS6, AMF1, FEX1, YRF1-7, DIM1, KEL3, YAH1, RPL36B, RBD2, YPL245W, YAR1, SUI3, NEW1, FLC1, RPL1A, BMS1, PUS1, NIP7,
TYW1, HRR25, RPL7B, RTT10, SVS1, TGS1, NOP53, RPL33A, RPL5, TBF1, NAN1, IDI1, YPL108W, SSE1, ELP4, NOG1, YPL088W, ELP3, MOT1, RPS9A, YPL080C, RPL21B, YPL068C, ALD6, OAZ1,
MNN9, DIG1, SGF11, NOP4, MET31, EGD1, PMA2, SVL3, TRM44, RRP12, SUT2, RPA135, TIF6, HTS1, ARP7, TIF5, RPL43A, TAH18, YMC1, ARO7, ROX1, YPR071W, TKL1, TEF1, ASA1,
RPL11A, RPC40, MRD1, ALE2, YLH47, RRP9, RRP15, NOC4, KRE6, TIF3, MET16, BSP1, SEC23, SMX3, DPM1, RPO26, RPC82, AQY1, SNR84, ECM1, FLC2, ERV46, CLN3, CDC19, RBG1,
FUN12, MYO4, MAK16, FUN26, FUN30, CYS3, EFB1, NUP60, BUD14, ADE1, YAR068W, YBL113C, BNA4, ROX3, RPL23A, ALG3, YBL081W, KTI11, YBL071C, AST1, PRS4, SKT5, YBL055C, TOD6, FUI1,
URA7, POL12, RIB1, YBL029W, YBL028C, RPL19B, NCL1, RFT1, FUS3, UTP20, HTB2, RER2, GPI18, KAP104, FUR4, CHS3, YPK3, CDS1, RKM3, RPL4A, HMT1, RPS11B, TSC3, TRM7, TAT1,
ECM33, RPG1, TEC1, MIS1, RPL19A, AAC3, ARG3, SCP160, PRY1, PSF2, UTP18, DLS1, BIT61, MTR4, HCA4, YBR219C, YDR034C-D, YDR524C-B, YGR161C-C, YGR240C-A, RDN5-6, YLR156C-A, YLR154C-H, YLR227W-A, YLR256W-A,
YLR264C-A, YOR192C-A, YOR343W-B, YOR343W-A, MNC1, SNR33, SNR43, YDR210W-B, YDR261W-A, YDR261W-B, YGR161W-A, YGR161W-B, YBL100W-B, YDR524W-C, RUF21, DPM2, MIN9, RDN5-2, RDN5-3

RNA-seq analysis - WT vs TF Deletion (indirect evidence; PMID 39637084). Strain F13. Condition: Grown on YPD (2% glucose) agar plates at 30° C for 5 days, 3–5 colonies were pooled per sample. The smooth interior region of the colonies was used for the wild-type. Transcription factor gene deletion. Genes negatively regulated (277):
CBP6, MRPL36, TFC1, AIM4, MCM7, HIS7, MRPS5, PAF1, MRPL27, MRC1, HIS4, KCC4, MATALPHA2, IMG2, ADY3, RBS1, UGA3, STF1, IWR1, MTF2, PUS9, GPM2, NHP10, MRH1, OCA6,
VPS41, SWI5, EKI1, CWC15, NGG1, HST4, VPS64, IVY1, PEX5, HSP78, YAP6, SRB7, OMS1, IRC3, COI1, DOT1, YHP1, GIN4, KRE28, HXT13, SIT1, CIN8, UTR2, UBC8, BIM1,
SPO73, SAP1, RSM18, TDA2, UBP9, DSE1, VFA1, COM2, BUR6, SMC1, YFH7, MIC19, SMC2, IRC5, RTF1, TAD1, SAP4, MTC3, SDT1, DSD1, SNF4, LIF1, MF(ALPHA)2, MIG1, SCW11,
ALK1, PMA1, DPC29, YGR035C, BUD9, VHT1, MRPL25, DBF2, CLB1, BTN2, CIR1, SER2, BNS1, GPA1, TIM10, DIA4, ARG4, GIC1, HXT1, BZZ1, LSM12, DSE2, CRP1, SKG6, SPO12,
PPX1, SET5, FLO5, VTH1, AIM20, UBP7, HIS5, FMC1, AIR1, YIL055C, IST3, MND2, YPS6, FAR1, SPT10, MRPL49, BBC1, SAG1, LSM8, RAD26, GEF1, CBF1, YJR084W, BUD4, CPA2,
YMR1, RSF2, SGM1, IPA1, MIA40, STE3, MCD4, MYO3, HSL1, MIF2, BLI1, MDM35, ELM1, RQT4, SET3, UTP30, VPS501, DAD2, SRP40, MLP1, BAS1, SIR1, YLL053C, AQY2, RNP1,
SPA2, COX17, LMO1, SNF7, AFB1, MLO50, CDC45, CFT2, YLR126C, MMR1, IFH1, BUR2, YPT6, CTS1, SPH1, CDC3, REC102, RPS29A, CTR3, TUS1, LSM3, SIR3, COX14, ZDS2, POB3,
ORC1, TEM1, OGG1, RRN11, CDC5, EIS1, HOF1, RCH1, CSM3, LAF1, JLP2, HSC82, MRPL24, FUS2, CUS1, COA6, JNM1, EGT2, CUS2, TOF1, DSL1, RTT106, CHS1, RHO5, AAH1,
NRK1, SPC98, DCP2, POL1, SUN4, ARP5, GPI15, SIS1, LRO1, DSE4, YNR071C, HXT17, ZEO1, COQ3, MSH2, NBA1, SMC5, IFM1, CSI2, TOP1, ASE1, BUD21, TRS33, ADE2, PET123,
SYC1, THI72, TMA16, DSE3, BIL1, SPS4, MYO2, FIT2, YOR389W, YPL278C, YPL277C, ACM1, IPL1, DDC1, MF(ALPHA)1, NOP53, MRP51, LCL1, SWI1, AEP3, SUT2, RLF2, YPR099C, MRPL51, CLB2,
CTR1, SPN1, CTF4, KAR3, ASN1, CUR1, MRP2, RPC82, FRT2, DRS2, TFC3, MIX23, POL12, SCO2, TCM62, FMP23, ECM2, SPT7, PRY3, SMC3, YJL070C, IRC8, AIM22, SUF10, YHL009W-B,
YLR285C-A, YNCD0017W
